Complex: Kcna1-Stxbp1 complex
Species: Rattus norvegicus
Database: CORUM
Description: Proteomic analysis of rat brain Kv1.1 channels by affinity purification and nano-LC mass spectrometry showed that the Kv1.1 protein is assembled into complexes with a variety of molecules. Syntaxin binding protein 1, one of these proteins, was purified with Kv1.1 from CNS plasma membranes and identified by nano-LC mass spectrometry.
Synonyms: Kv1.1-Stxbp1 complex
Functions: plasma membrane; potassium channel complex
Cell line: rat brain
Purification: mass spectrometry studies of complexes
Reference: PMID 16504945

Subunits (2):
- Kcna1 (potassium voltage-gated channel subfamily A member 1): Potassium voltage-gated channel subfamily A member 1
- Stxbp1 (syntaxin binding protein 1): Syntaxin-binding protein 1
